Regulon: PdxQ regulon
Species: Hahella chejuensis KCTC 2396
Database: RegPrecise 3
Biological process: Pyridoxine/pyridoxal homeostasis
Effector: Pyridoxal-5-phosphate
Regulator family: GntR/MocR
Regulator locus tag: HCH_01884
Regulog: PdxQ - Oceanospirillales/Alteromonadales
Regulator type: Transcription factor
Size: 1 genes in 1 operons
Method: comparative genomics reconstruction; positions are relative to the first gene's start codon

Regulated operons:
Operon pdxO
  Site: AAGTGGACCTG-(13)-AAGTGGACATT-(4)-CATATCCAATT at -104 (score 10.3)
  pdxO (HCH_01885): Pyridoxamine 5'-phosphate oxidase-related, FMN-binding protein
